Text mining of the figure suggests these Homo sapiens genes: IL1B, HMGB1, NLRP3, NLRP1, NLRC4, AIM2

Caption: A summary of the newly proposed inflammasome activation pathway including PKRs' recently found role. The activation of several inflammasomes results in the release of pro-inflammatory cytokines and alarmins including IL-1β, IL-18 and HMGB1. PKR was shown to interact with the NLRP1, NLRP3, NLRC4 and AIM2 inflammasomes, however, the mechanisms of inflammasome regulation remain elusive. Several questions remain unanswered, such as whether PKR modulates downstream inflammasome signaling, by interacting with the common adaptor protein ASC or pro-caspase-1.
Paper: PKR stirs up inflammasomes. H James Stunden, et al. Cell Res. 2013 Feb;23(2):168-170. PMC3567816, F1
Pathway figure: A summary of the newly proposed inflammasome activation pathway including PKRs' recently found role
